MNXR144767: cytochrome oxidase bd

Reaction: 4 PMF (MNXM01) [side 1] + 2 ubiquinol-2 (MNXM13204) [side 1] + O2 (MNXM735438) [side 1] = 4 PMF (MNXM01) [side 2] + 2 ubiquinone-2 (MNXM723089) [side 1] + 2 H2O (WATER) [side 1]
Mass and charge balanced. Transport between compartments.
Compounds:
- PMF (MNXM01; mnx:PMF), H, charge 1, SMILES [H+]
- ubiquinol-2 (MNXM13204; chebi:167578), C19H28O4, charge 0, SMILES COC1=C(O)C(C)=C(C/C=C(\C)CCC=C(C)C)C(O)=C1OC
- O2 (MNXM735438; chebi:15379), O2, charge 0, SMILES O=O
- ubiquinone-2 (MNXM723089; chebi:46372), C19H26O4, charge 0, SMILES COC1=C(OC)C(=O)C(C/C=C(\C)CCC=C(C)C)=C(C)C1=O
- H2O (WATER; mnx:WATER), H2O, charge 0, SMILES [H]O[H]

The same reaction in each source database:
- ModelSEED rxn12211 (cytochrome oxidase bd; cytochrome oxidase bo): O2 [inside] + 4 H+ [inside] + 2 QH2 [inside] = 2 H2O [inside] + 4 H+ [outside] + 2 Q [inside]
